Molecular mechanism of MUC4/X mediated oncogenic signaling in PC tumorigenesis
Axed MUC4 (MUC4/X) aggravates pancreatic malignant phenotype by activating integrin-β1/FAK/ERK pathway. Rahat Jahan, et al. Biochim Biophys Acta. 2018 Aug;1864(8):2538-2549. PMC6047753, Fig. 6

Molecular mechanism of MUC4/X mediated oncogenic signaling in PC tumorigenesis. Schematic diagram showing the oncogenic role of MUC4/X in PC. Ectopic expression of MUC4/X in PC cells resulted in elevated expression of integrin-β1 and increased adhesion to ECM thereby activating downstream FAK/ERK signaling along with cyclin A2 overexpression. Activation of this signaling cascade results in cell proliferation, adhesion, invasion, and metastasis. When the expression of MUC4/X is induced ectopically along with WT-MUC4, it also exhibited a similar aggressive oncogenic phenotype. Overall, overexpression of MUC4/X leads to enhanced aggressiveness of PC.

Text mining of the figure suggests these Homo sapiens genes: CCNA2, MAPK1, MUC4, PTK2, MAPK3, GPR162
